Causal activity model. Organism: Measles virus strain Edmonston, Homo sapiens.

1. receptor ligand activity, enabled by H [direct assay: PMID 18292085]
   input: SLAMF1 [PMID 18292085]
   occurs in: plasma membrane [PMID 18292085]
   part of: virion attachment to host cell [PMID 18292085]
   directly positively regulates (+) step 2 (SLAMF1 virus receptor activity) [direct assay: PMID 18292085]
2. virus receptor activity, enabled by SLAMF1 [direct assay: PMID 10972291]
   occurs in: plasma membrane [PMID 10972291]

Gene products: H, SLAMF1

Model: SLAMF1 acts as viral receptor for Measles virus protein H (Human-Measles virus)